N6-adenosine-methyltransferase IME4 (IME4, YGL192W, UniProt P41833)

Organism: Saccharomyces cerevisiae S288C
EC: 2.1.1.348
Location: Nucleus (Probable)
General function: Involved in methyltransferase activity
Specific function: N6-methyltransferase that methylates adenosine residues of some mRNAs and is essential to activate sporulation. N6- methyladenosine (m6A), which is present at internal sites of some mRNAs, is probably required to initiate sporulation. Positive regulator for IME2

Metabolites:
S-Adenosylhomocysteine; S-Adenosylmethionine

Gene Ontology:
Function: catalytic activity; transferase activity; transferase activity, transferring one-carbon groups; methyltransferase activity
Process: metabolic process; nitrogen compound metabolic process; cellular nitrogen compound metabolic process; nucleobase, nucleoside, nucleotide and nucleic acid metabolic process

References:
PMID 1545790, PMID 9046087, PMID 9169869, PMID 12384598